STAT5A (signal transducer and activator of transcription 5A)
Homo sapiens, HTRIdb

Content: experimentally verified transcription factor binding to human genes, grouped by technique and paper

Chromatin Immunoprecipitation, PMID 15677453 (1):
IGF1
